Lenalidomide
Rattus norvegicus, Comparative Toxicogenomics Database, MeSH D000077269

Interactions in context:
- Lenalidomide inhibits the reaction [[Arsenic Trioxide co-treated with Lipopolysaccharides] results in increased cleavage of CASP1 protein] (PMID 30660605)
- Lenalidomide inhibits the reaction [[Arsenic Trioxide co-treated with Lipopolysaccharides] results in increased expression of IL1B protein] (PMID 30660605)
- Lenalidomide inhibits the reaction [Arsenic Trioxide inhibits the reaction [[Glucose co-treated with Lipopolysaccharides] results in increased secretion of INS1 protein]] (PMID 30660605)
- Lenalidomide inhibits the reaction [[Arsenic Trioxide co-treated with Lipopolysaccharides] results in increased expression of TNF protein] (PMID 30660605)

Effects on cell and tissue processes:
- Lenalidomide inhibits the reaction [[Arsenic Trioxide co-treated with Lipopolysaccharides] results in decreased plasma membrane organization], in Pancreas, Insulin-Secreting Cells, Cell Line, Tumor (PMID 30660605)
- Lenalidomide inhibits the reaction [[Arsenic Trioxide co-treated with Lipopolysaccharides] results in increased pyroptosis], in Pancreas, Insulin-Secreting Cells, Cell Line, Tumor (PMID 30660605)
